L-leucine biosynthesis in Staphylococcus aureus (strain MRSA252)

Class: Amino-acid biosynthesis

Sub-pathway: L-leucine from 3-methyl-2-oxobutanoate
Step 1 of 4: 2-isopropylmalate synthase, gene leuA (SAR2144), UniProt Q6GF16, EC 2.3.3.13
  3-methyl-2-oxobutanoate + acetyl-CoA + H2O = (2S)-2-isopropylmalate + CoA + H(+) [RHEA:21524]
  Cofactors: Mn(2+)
  Location: Cytoplasm
  Function: Catalyzes the condensation of the acetyl group of acetyl-CoA with 3-methyl-2-oxobutanoate (2-ketoisovalerate) to form 3-carboxy-3-hydroxy-4-methylpentanoate (2-isopropylmalate).
  Evidence for the pathway: by sequence model
Step 2 of 4: 3-isopropylmalate dehydratase large subunit, gene leuC (SAR2146), UniProt Q6GF14, EC 4.2.1.33
  (2R,3S)-3-isopropylmalate = (2S)-2-isopropylmalate [RHEA:32287]
  Cofactors: [4Fe-4S] cluster
  Function: Catalyzes the isomerization between 2-isopropylmalate and 3-isopropylmalate, via the formation of 2-isopropylmaleate.
  Evidence for the pathway: by sequence model
Step 2 of 4: 3-isopropylmalate dehydratase small subunit, gene leuD (SAR2147), UniProt Q6GF13, EC 4.2.1.33
  (2R,3S)-3-isopropylmalate = (2S)-2-isopropylmalate [RHEA:32287]
  Function: Catalyzes the isomerization between 2-isopropylmalate and 3-isopropylmalate, via the formation of 2-isopropylmaleate.
  Evidence for the pathway: by sequence model
Step 3 of 4: 3-isopropylmalate dehydrogenase, gene leuB (SAR2145), UniProt Q6GF15, EC 1.1.1.85
  (2R,3S)-3-isopropylmalate + NAD(+) = 4-methyl-2-oxopentanoate + CO2 + NADH [RHEA:32271]
  Cofactors: Mg(2+), Mn(2+)
  Location: Cytoplasm
  Function: Catalyzes the oxidation of 3-carboxy-2-hydroxy-4-methylpentanoate (3-isopropylmalate) to 3-carboxy-4-methyl-2-oxopentanoate. The product decarboxylates to 4-methyl-2 oxopentanoate.
  Evidence for the pathway: by sequence model
Step 4 of 4: Probable branched-chain-amino-acid aminotransferase, gene ilvE (SAR0559), UniProt Q6GJB4, EC 2.6.1.42
  L-leucine + 2-oxoglutarate = 4-methyl-2-oxopentanoate + L-glutamate [RHEA:18321]
  L-isoleucine + 2-oxoglutarate = (S)-3-methyl-2-oxopentanoate + L-glutamate [RHEA:24801]
  L-valine + 2-oxoglutarate = 3-methyl-2-oxobutanoate + L-glutamate [RHEA:24813]
  Cofactors: pyridoxal 5'-phosphate
  Function: Acts on leucine, isoleucine and valine.
